A KEGG ortholog group

Functional classification
KEGG Orthology (KO) > Brite Hierarchies > Protein families: genetic information processing > Chromosome and associated proteins
Chromosome and associated proteins > Prokaryotic type > Chromosome partitioning proteins > Condensin-like complex

The ortholog described above: smc-like protein Sph1
KEGG ortholog K24719
Symbol: sph1

Cross-references
COG: COG1196

References
Ruepp A et al. A 71-kDa protein from Halobacterium salinarium belongs to a ubiquitous P-loop ATPase superfamily with head-rod-tail structure. Arch Microbiol 169:1-9 (1998) PMID:9396829
Herrmann U and Soppa J. Cell cycle-dependent expression of an essential SMC-like protein and dynamic chromosome localization in the archaeon Halobacterium salinarum. Mol Microbiol 46:395-409 (2002) doi:10.1046/j.1365-2958.2002.03181.x
